MNXR121267: reaction in the MetaNetX namespace

Reaction: GMP + a deoxyribonucleic acid + H(+) = guaosine-5'-diphospho-5'-[DNA] + a [DNA]-3'-hydroxyl
Mass and charge balanced.

The same reaction in each source database:
- MetaCyc RXN-17923: guaosine-5'-diphospho-5'-[DNA] + a [DNA]-3'-hydroxyl => a deoxyribonucleic acid + GMP + H+
